Organism: Pyrococcus horikoshii (strain ATCC 700860 / DSM 12428 / JCM 9974 / NBRC 100139 / OT-3)

Sub-pathway: NAD(+) from deamido-NAD(+) (ammonia route)
Step 1 of 1: NH(3)-dependent NAD(+) synthetase, gene nadE (PH0182), UniProt O57921, EC 6.3.1.5
  deamido-NAD(+) + NH4(+) + ATP = AMP + diphosphate + NAD(+) + H(+) [RHEA:21188]
  Function: Catalyzes the ATP-dependent amidation of deamido-NAD to form NAD. Uses ammonia as a nitrogen source.
  Evidence for the pathway: by sequence model

Sub-pathway: NAD(+) from nicotinamide D-ribonucleotide
Step 1 of 1: Nicotinamide-nucleotide adenylyltransferase, gene PH0464, UniProt O58211, EC 2.7.7.1
  beta-nicotinamide D-ribonucleotide + ATP + H(+) = diphosphate + NAD(+) [RHEA:21360]
  Location: Cytoplasm

Sub-pathway: iminoaspartate from L-aspartate (oxidase route)
Step 1 of 1: L-aspartate oxidase, gene nadB (PH0015), UniProt O57765, EC 1.4.3.16
  L-aspartate + O2 => iminosuccinate + H2O2 [RHEA:25876]
  Cofactors: FAD
  Location: Cytoplasm
  Evidence for the pathway: by similarity

Sub-pathway: quinolinate from iminoaspartate
Step 1 of 1: Quinolinate synthase, gene nadA (PH0013), UniProt O57767, EC 2.5.1.72
  iminosuccinate + dihydroxyacetone phosphate => quinolinate + phosphate + 2 H2O + H(+) [RHEA:25888] PMID:15937336, PMID:27224840
  Cofactors: [4Fe-4S] cluster
  Location: Cytoplasm
  Evidence for the pathway: curator inference (PMID:15937336)

Pathway: NAD(+) biosynthesis (cofactor biosynthesis) in Pyrococcus horikoshii (strain ATCC 700860 / DSM 12428 / JCM 9974 / NBRC 100139 / OT-3).
